IRF4 (interferon regulatory factor 4)
Signalling relations curated in SPIKE. Organism: Homo sapiens.

Member of: IFN regulatory factors (family)
Upstream: MIR125B1 inhibits (-) IRF4 by mrna stability. B Cell [Malumbres 2009, PMID 19047678]
Upstream: NFkB activates (+) IRF4 by transcription regulation [Grumont RJ 2000, PMID 10770796]
Interacts with: SPIB (IP) [PMID 16189514]; PRDM1 (IP) [PMID 16713569]; FKBP4 (IP) [PMID 16189514]; TRAF2 (IP) [PMID 16713569]